EC 4.2.3.26: R-linalool synthase (BRENDA)
KEGG pathways: Biosynthesis of secondary metabolites; Monoterpenoid biosynthesis; Sesquiterpenoid and triterpenoid biosynthesis
MetaCyc pathways: (3E)-4,8-dimethylnona-1,3,7-triene biosynthesis I; (3R)-linalool biosynthesis; linalool biosynthesis I

Protein:
- Jasminum grandiflorum, Agrocybe pediades [Pragadheesh 2017, Zhang 2021]
- champak; Magnolia champaca [Dhandapani 2017]
- isoenzyme QH1 and QH5; Artemisia annua [Jia 1999]
- A0A2Z4XFW0; Lavandula x intermedia [Adal 2019]
- A0A7G8EIM4 (cultivars of Jinxuan and cultivar Lingtoudancong); Camellia sinensis var. sinensis [Zhou 2020]
- A0A872TMX7; Cyclocybe aegerita [Zhang 2021]
- A0A8H4VHP2; Agrocybe pediades [Rehka 2023]
- B5H117; Streptomyces clavuligerus [Hoshino 2020]
- Q8H2B4; Mentha aquatica var. citrata [Zhou 2021]
- Q8H2B4 (expression in Escherichia coli); Mentha aquatica var. citrata [Crowell 2002]
- SCLAV_p1185 (D5SL78); Streptomyces clavuligerus [Ferraz 2021]
- TPS5 (Q1XBU5); Solanum lycopersicum [van Schie 2007]

Natural substrates and products:
- geranyl diphosphate + H2O -> (3R)-linalool + diphosphate; Solanum lycopersicum, Magnolia champaca, Jasminum grandiflorum, Lavandula x intermedia, Streptomyces clavuligerus, Camellia sinensis var. sinensis [van Schie 2007, Dhandapani 2017, Pragadheesh 2017, Adal 2019, Ferraz 2021, Zhou 2020, Hoshino 2020]
- geranyl diphosphate + H2O -> (3R)-linalool + diphosphate (the bifunctional enzyme is also able to convert farnesyl diphosphate into nerolidol); Cyclocybe aegerita [Zhang 2021]

Substrates and products:
- farnesyl diphosphate -> (E)-nerolidol + diphosphate; Solanum lycopersicum [van Schie 2007]
- geranyl diphosphate + H2O -> (3R)-linalool + diphosphate; Artemisia annua, Mentha aquatica var. citrata, Agrocybe pediades [Jia 1999, Crowell 2002, Rehka 2023]
- geranyl diphosphate + H2O -> (3R)-linalool + diphosphate (Agrped1_689671 is a bifunctional enzyme, which is also able to convert farnesyl diphosphate into nerolidol. Agrped1_689675 is a monofunctional linalool synthase); Agrocybe pediades [Zhang 2021]

Metals and ions:
- Mn2+ may not substitute for Mg2+; Artemisia annua [Jia 1999]
- Mg2+; Solanum lycopersicum [van Schie 2007]
- Mg2+ (Km-value 4.6 mM, isoenzyme QH1); Artemisia annua [Jia 1999]
- Mg2+ (required); Mentha aquatica var. citrata [Crowell 2002]
- Mg2+ (the alpha-domain contains two conserved metal-ion coordination motifs (84DEXXD88 and 219NSE227)); Agrocybe pediades [Rehka 2023]
- Mn2+; Solanum lycopersicum [van Schie 2007]
- Mn2+ (may substitute for Mg2+); Mentha aquatica var. citrata [Crowell 2002]

Activators (+):
- expression in leaves is induced by spider mite-infestation and wounding; Solanum lycopersicum [van Schie 2007]
- jasmonic acid; Solanum lycopersicum [van Schie 2007]

Inhibitors (-):
- EDTA (up to 95% loss of activity, isoenzyme QH1, full reactivation by 10 mM Mg2+); Artemisia annua [Jia 1999]

KM:
- 0.0038 mM for geranyl diphosphate (37°C, pH not specified in the publication, Agrped1_689675, monofunctional linalool synthase); Agrocybe pediades [Zhang 2021]
- 0.0067 mM for geranyl diphosphate (37°C, pH not specified in the publication); Cyclocybe aegerita [Zhang 2021]
- 0.00911 mM for geranyl diphosphate (pH 7.5, 37°C, cultivar Jinxuan); Camellia sinensis var. sinensis [Zhou 2020]
- 0.025 mM for geranyl diphosphate (pH 6.5); Mentha aquatica var. citrata [Crowell 2002]
- 0.034 mM for geranyl diphosphate (pH 7.5, 37°C, cultivar Lingtoudancong); Camellia sinensis var. sinensis [Zhou 2020]
- 0.064 mM for geranyl diphosphate (isoenzyme QH1, pH 7.0, 30°C); Artemisia annua [Jia 1999]

kcat:
- 0.0000436 s-1 for geranyl diphosphate (pH 7.5, 37°C, cultivar Jinxuan); Camellia sinensis var. sinensis [Zhou 2020]
- 0.0000731 s-1 for geranyl diphosphate (pH 7.5, 37°C, cultivar Lingtoudancong); Camellia sinensis var. sinensis [Zhou 2020]
- 0.0083 s-1 for geranyl diphosphate (37°C, pH not specified in the publication); Cyclocybe aegerita [Zhang 2021]
- 0.1 s-1 for geranyl diphosphate (37°C, pH not specified in the publication, Agrped1_689675, monofunctional linalool synthase); Agrocybe pediades [Zhang 2021]
- 0.24 s-1 for geranyl diphosphate (pH 6.5); Mentha aquatica var. citrata [Crowell 2002]

kcat/KM:
- 0.124 mM-1 s-1 for geranyl diphosphate (37°C, pH not specified in the publication); Cyclocybe aegerita [Zhang 2021]
- 26.3 mM-1 s-1 for geranyl diphosphate (37°C, pH not specified in the publication, Agrped1_689675, monofunctional linalool synthase); Agrocybe pediades [Zhang 2021]

Function:
- evolution (phylogenetic analysis indicates clear divergence among the 35 plant enzymes (4 nerolidol synthases, 9 linalool synthases, and 22 linalool/nerolidol synthases), 1 bacterial linalool synthase (D5SL78), and 9 fungal enzymes (linalool/nerolidol synthases and linalool synthases)); Cyclocybe aegerita, Agrocybe pediades [Zhang 2021]
- metabolism (linalool is abundant in tea leaves and contributes greatly to tea aroma. The two isomers of linalool, (R)-linalool and (S)-linalool, exist in tea leaves. (R)-linalool is the minor isomer in nine of Camellia sinensis var. sinensis cultivars. In teacultivars containing a lower ratio of (R)-linalool, the (R)-linalool synthase expression level is lower than that of (S)-linalool synthase); Camellia sinensis var. sinensis [Zhou 2020]
- metabolism (most microbial TPSs have asparagine at the position corresponding to Agrocybe pediades Y299 and produce mainly cyclized products (delta-cadinene, 1,8-cineole, epi-cubebol, germacrene D, beta-barbatene, etc., cf. EC 4.2.3.26). Those producing linear products (linalool and nerolidol) typically have a bulky tyrosine); Agrocybe pediades [Rehka 2023]
- metabolism (the enzyme is essential for the production of major volatile organic compounds of champak flowers, (R)-linalool and linalool oxides); Magnolia champaca [Dhandapani 2017]
- physiological function (stress-responsive genes, which prompts the accumulation of (R)-linalool under stresses); Camellia sinensis var. sinensis [Zhou 2020]

Expression:
- up-regulated (the expression level is increased during the tea manufacturing processes); Camellia sinensis var. sinensis [Zhou 2020]
- up-regulated (the expression level of linalool synthase is successfully enhanced by introducing a N-terminal SKIK tag, which improves linalool production by 3.3fold); Mentha aquatica var. citrata [Zhou 2021]

Localisation:
- chloroplast; Magnolia champaca, Camellia sinensis var. sinensis [Dhandapani 2017, Zhou 2020]

Source tissue:
- not: stem stele, root; Artemisia annua [Jia 1999]
- epidermis (of stem, isoenzyme QH5, induction by wounding); Artemisia annua [Jia 1999]
- flower; Solanum lycopersicum, Magnolia champaca, Lavandula x intermedia [van Schie 2007, Dhandapani 2017, Adal 2019]
- flower bud; Jasminum grandiflorum [Pragadheesh 2017]
- inflorescence (both isoenzyme QH1 and QH5); Artemisia annua [Jia 1999]
- leaf; Solanum lycopersicum, Lavandula x intermedia [van Schie 2007, Adal 2019]
- leaf (both isoenzyme QH1 and QH5, induction by wounding); Artemisia annua [Jia 1999]
- petiole; Solanum lycopersicum [van Schie 2007]
- root; Lavandula x intermedia [Adal 2019]
- stem; Solanum lycopersicum [van Schie 2007]
- stem (epidermis of, isoenzyme QH5, induction by wounding); Artemisia annua [Jia 1999]

Post-translational modification:
- sequence contains a plastidial transit peptide; Mentha aquatica var. citrata [Crowell 2002]

Variants:
- C178M (the variants produces linalool at a very low level); Streptomyces clavuligerus [Ferraz 2021]
- F295Y (the variants produces linalool at a very low level); Streptomyces clavuligerus [Ferraz 2021]
- L72M (the variant has a linalool production level similar to native enzyme, but a lower nerolidol production (8% of total terpenoids production). The mutant enzyme prefers geranyl diphosphate over farnesyl diphosphate); Streptomyces clavuligerus [Ferraz 2021]
- T75M (the variants produces linalool at a very low level); Streptomyces clavuligerus [Ferraz 2021]
- V214L (the variant has a relatively low linalool titre compared to the native enzyme but the relative nerolidol production is even lower (less than 2 %). The mutant enzyme prefers geranyl diphosphate over farnesyl diphosphate); Streptomyces clavuligerus [Ferraz 2021]
- Y299A (mutant yields long-chain (C15) linear or cyclic products (alpha-selinene, beta-selinene, and beta-elemene)); Agrocybe pediades [Rehka 2023]
- Y299C (mutant yields long-chain (C15) linear or cyclic products); Agrocybe pediades [Rehka 2023]
- Y299D (variant produces a small amount of alpha-selinene); Agrocybe pediades [Rehka 2023]
- Y299G (mutant yields long-chain (C15) linear or cyclic products); Agrocybe pediades [Rehka 2023]
- Y299K (no product is formed); Agrocybe pediades [Rehka 2023]
- Y299P (no product is formed); Agrocybe pediades [Rehka 2023]
- Y299Q (mutant yields long-chain (C15) linear or cyclic products); Agrocybe pediades [Rehka 2023]
- Y299R (no product is formed); Agrocybe pediades [Rehka 2023]
- Y299S (mutant yields long-chain (C15) linear or cyclic products); Agrocybe pediades [Rehka 2023]

Subunits:
- x * 65700, isoenzyme QH1, x * 67400, isoenzyme QH5, calculated; Artemisia annua [Jia 1999]
- x * 70500, calculated; Mentha aquatica var. citrata [Crowell 2002]

Molecular weight:
- 65700 Da (x * 65700, isoenzyme QH1, x * 67400, isoenzyme QH5, calculated); Artemisia annua [Jia 1999]
- 67400 Da (x * 65700, isoenzyme QH1, x * 67400, isoenzyme QH5, calculated); Artemisia annua [Jia 1999]
- 70500 Da (x * 70500, calculated); Mentha aquatica var. citrata [Crowell 2002]
- 70800 Da (predicted molecular mass); Solanum lycopersicum [van Schie 2007]

pH optimum:
- 6.5; Mentha aquatica var. citrata [Crowell 2002]
- 7.5 (activity assay); Solanum lycopersicum [van Schie 2007]

pH range:
- 7.5 (half-maximal velocity); Mentha aquatica var. citrata [Crowell 2002]

Temperature optimum:
- 30 °C (activity assay); Solanum lycopersicum [van Schie 2007]

pI:
- 5.8 (calculated); Mentha aquatica var. citrata [Crowell 2002]
- 6.22 (isoenzyme QH1, calculated); Artemisia annua [Jia 1999]
- 6.6 (isoenzyme QH5, calculated); Artemisia annua [Jia 1999]

Stability:
- addition of bovine serum albumine, cytochrome c, or carbonic anhydrase stabilizes with concommittant increase in both Km- and kcat-value; Mentha aquatica var. citrata [Crowell 2002]

Crystal structure:
- crystals of apo-enzyme in the presence of 10 mM Mg2+, to 1.99 A resolution; Agrocybe pediades [Rehka 2023]

Cloning:
- a stress-free linalool-producing Saccharomyces cerevisiae cell factory is constructed by the combinational regulation of linalool synthase and farnesyl diphosphate synthase instead of multienzyme overexpression. Expression enhancement of linalool synthase (t67OMcLISE343D/E352H) is achieved by the addition of an N-terminal SKIK tag; Mentha aquatica var. citrata [Zhou 2021]
- expressed in Escherichia coli BL21 pLysS cells; Magnolia champaca [Dhandapani 2017]
- expression in Escherichia coli Bl21-Gold DE3; Agrocybe pediades, Cyclocybe aegerita [Zhang 2021]
- expression in Pantoea ananatis; Streptomyces clavuligerus [Hoshino 2020]
- GFP fusion protein CsRLIS-GFP is expressed in Arabidopsis protoplasts; Camellia sinensis var. sinensis [Zhou 2020]
- into the pET32-a vector for expression in Escherichia coli BL21DE3 cells; Solanum lycopersicum [van Schie 2007]
- linalool/nerolidol synthase (bLinS) from Streptomyces clavuligerus is a bifunctional enzyme, producing linalool as well as the sesquiterpenoid nerolidol when expressed in engineered Escherichia coli harbouring a precursor terpenoid pathway such as the mevalonate (MVA) pathway; Streptomyces clavuligerus [Ferraz 2021]

Purification:
- both isoenzyme QH1 and QH5, partial; Artemisia annua [Jia 1999]
- Ni-NTA Sepharose resin column chromatography; Magnolia champaca [Dhandapani 2017]
- recombinant protein; Mentha aquatica var. citrata [Crowell 2002]
- using Ni-agarose beads; Solanum lycopersicum [van Schie 2007]

Renaturation:
- EDTA-inactivated isoenzyme QH1, full reactivation by 10 mM Mg2+; Artemisia annua [Jia 1999]

Application:
- synthesis (linalool production utilizing two-phase cultivation system in Pantoea ananatis. Coexpression of the mutated farnesyl diphosphate synthase gene from Escherichia coli along with the linalool synthase gene improves linalool production. In order to prevent volatilization and cell toxicity of linalool, two phase cultivation with isopropyl myristate is done, which has positive effects on linalool production. 3.71 g/l (R)-linalool is produced from 60.0 g/l glucose in Pantoea ananatis); Streptomyces clavuligerus [Hoshino 2020]
- synthesis (linalool synthases are indispensable for the biosynthesis of linalool, an important fragrance used in 60-80% cosmetic and personal care products); Cyclocybe aegerita, Agrocybe pediades [Zhang 2021]
- synthesis (optimised isopentenol utilization pathway to produce linalool using an integrated approach, combining protein engineering with flux control to improve titres and product purity in Escherichia coli. The residues L72 and V214 are important for geranyl diphosphate or farnesyl diphosphate substrate selection by the enzyme. Their exchange for bulkier residues results in enzyme variants with reduced nerolidol production. The isopentenol utilization pathway uses isoprenol and prenol to produce linalool in only five steps, and adjusting substrate concentration directs the flux towards monoterpenoids. Plasmid, inducer and strain optimisations further increased linalool titres); Streptomyces clavuligerus [Ferraz 2021]

Names used:
- (R)-linalool synthase; Magnolia champaca, Jasminum grandiflorum, Camellia sinensis var. sinensis [Dhandapani 2017, Pragadheesh 2017, Zhou 2020]
- AAE3_109435; Cyclocybe aegerita [Zhang 2021]
- Agrped1_689671 (gene name, bifunctional linalool/nerolidol synthase is also able to convert farnesyl diphosphate into nerolidol); Agrocybe pediades [Zhang 2021]
- Agrped1_689675 (gene name, monofunctional linalool synthase); Agrocybe pediades [Zhang 2021]
- bLINS; Streptomyces clavuligerus [Ferraz 2021]
- CsRLIS; Camellia sinensis var. sinensis [Zhou 2020]
- LeMTS1; Solanum lycopersicum [van Schie 2007]
- linalool synthase; Mentha aquatica var. citrata [Zhou 2021]
- linalool/nerolidol synthase; Streptomyces clavuligerus [Ferraz 2021]
- QH1; Artemisia annua [Jia 1999]
- QH5; Artemisia annua [Jia 1999]
- R-linalool synthase; Solanum lycopersicum [van Schie 2007]
- R-LINS; Lavandula x intermedia [Adal 2019]
- ScLINS; Streptomyces clavuligerus [Hoshino 2020]
- TPS1; Magnolia champaca [Dhandapani 2017]

kcat/KM Value [1/(mM*s)]:
- 0.00212 (pH 7.5, 37°C, cultivar Lingtoudancong); Camellia sinensis var. sinensis [Zhou 2020]
- 0.00479 (pH 7.5, 37°C, cultivar Jinxuan); Camellia sinensis var. sinensis [Zhou 2020]

References:
[Jia 1999] Jia, J.W.; Crock, J.; Lu, S.; Croteau, R.; Chen, X.Y. (3R)-Linalool synthase from Artemisia annua L.: cDNA isolation, characterization, and wound induction (1999), Arch. Biochem. Biophys., 372, 143-149.
[Crowell 2002] Crowell, A.L.; Williams, D.C.; Davis, E.M.; Wildung, M.R.; Croteau, R. Molecular cloning and characterization of a new linalool synthase (2002), Arch. Biochem. Biophys., 405, 112-121.
[van Schie 2007] van Schie, C.C.; Haring, M.A.; Schuurink, R.C. Tomato linalool synthase is induced in trichomes by jasmonic acid (2007), Plant Mol. Biol., 64, 251-263.
[Dhandapani 2017] Dhandapani, S.; Jin, J.; Sridhar, V.; Sarojam, R.; Chua, N.; Jang, I. Integrated metabolome and transcriptome analysis of Magnolia champaca identifies biosynthetic pathways for floral volatile organic compounds (2017), BMC Genomics, 18, 463 .
[Pragadheesh 2017] Pragadheesh, V.S.; Chanotiya, C.S.; Rastogi, S.; Shasany, A.K. Scent from Jasminum grandiflorum flowers Investigation of the change in linalool enantiomers at various developmental stages using chemical and molecular methods (2017), Phytochemistry, 140, 83-94 .
[Adal 2019] Adal, A.M.; Sarker, L.S.; Malli, R.P.N.; Liang, P.; Mahmoud, S.S. RNA-Seq in the discovery of a sparsely expressed scent-determining monoterpene synthase in lavender (Lavandula) (2019), Planta, 249, 271-290 .
[Rehka 2023] Rehka, T.; Sharma, D.; Lin, F.; Choong, Y.K.; Lim, C.; Jobichen, C.; Zhang, C. Structural understanding of fungal terpene synthases for the formation of linear or cyclic terpene products (2023), ACS Catal., 13, 4949-4959.
[Ferraz 2021] Ferraz, C.A.; Leferink, N.G.H.; Kosov, I.; Scrutton, N.S. Isopentenol utilization pathway for the production of linalool in Escherichia coli using an improved bacterial linalool/nerolidol synthase (2021), ChemBioChem, 22, 2325-2334.
[Zhang 2021] Zhang, C.; Chen, X.; Lee, R.; Rehka, T.; Maurer-Stroh, S.; Rühl, M. Bioinformatics-aided identification, characterization and applications of mushroom linalool synthases (2021), Commun. Biol., 4, 223.
[Zhou 2020] Zhou, Y.; Deng, R.; Xu, X.; Yang, Z. Enzyme catalytic efficiencies and relative gene expression levels of (R)-linalool synthase and (S)-linalool synthase determine the proportion of linalool enantiomers in Camellia sinensis var. sinensis (2020), J. Agric. Food Chem., 68, 10109-10117.
[Zhou 2021] Zhou, P.; Du, Y.; Fang, X.; Xu, N.; Yue, C.; Ye, L. Combinatorial modulation of linalool synthase and farnesyl diphosphate synthase for linalool overproduction in Saccharomyces cerevisiae (2021), J. Agric. Food Chem., 69, 1003-1010.
[Hoshino 2020] Hoshino, Y.; Moriya, M.; Matsudaira, A.; Katashkina, J.I.; Nitta, N.; Nishio, Y.; Usuda, Y. Stereospecific linalool production utilizing two-phase cultivation system in Pantoea ananatis (2020), J. Biotechnol., 324, 21-27.